Trifluridine and tipiracil hydrochloride
KEGG drug D10526
Also called: Lonsurf (TN)

Properties
Component: Trifluridine, Tipiracil hydrochloride

Efficacy
Antineoplastic

Diseases
Colorectal cancer
Gastric cancer

Classification
Anatomical Therapeutic Chemical (ATC) classification > L ANTINEOPLASTIC AND IMMUNOMODULATING AGENTS > L01 ANTINEOPLASTIC AGENTS > L01B ANTIMETABOLITES > L01BC Pyrimidine analogues > L01BC59 Trifluridine, combinations
USP drug classification > Antineoplastics > Antineoplastics, Other > Antineoplastics, Miscellaneous > Tipiracil/ Trifluridine
Therapeutic category of drugs in Japan > 4  Agents affecting cellular function > 42  Antineoplastics > 429  Miscellaneous > 4299  Others
New drug approvals in the USA [br08319.html] > New molecular entities and new therapeutic biological products
New drug approvals in Europe [br08329.html] > European public assessment reports (EPAR) authorised medicine
New drug approvals in Japan [br08318.html] > Drugs with new active ingredients
New drug approvals in the USA, Europe and Japan [br08328.html] > Approval dates by FDA, EMA and PMDA

Comment
Therapeutic category: 4299
ATC code: L01BC59
Product: D10526<JP/US>

Cross-references
PubChem: 254741488
ChEBI: 90876
